Candidate Homo sapiens genes, from OCR of the figure and alias matching: MAPK1, MAPK3, MAPK11, MAPK12, MAPK13, MAPK14, MAPK8, MAPK9, MAPK10, IRF6, NFKB1, STING1, IL6, CXCL8, IRF3

Caption: A schematic diagram showing the proposed pathway in Pg-OMV-induced IL-6 and IL-8 expression in human gingival epithelial cells. Pg-OMVs contain various virulence factors, such as LPS and gingipains. Pg-OMVs activate Erk1/2, JNK, p38 MAPK, STING, and NF-κB signaling pathways, leading to increased IL-6 and IL-8 expression in human gingival epithelial cells.
Paper: Porphyromonas gingivalis Outer Membrane Vesicles Stimulate Gingival Epithelial Cells to Induce Pro-Inflammatory Cytokines via the MAPK and STING Pathways. Yuta Uemura, et al. Biomedicines. 2022 Oct;10(10):2643. PMC9599832, F7
Pathway figure: Porphyromonas gingivalis Outer Membrane Vesicles Stimulate Gingival Epithelial Cells to Induce Pro-Inflammatory Cytokines via the MAPK and STING Pathways
